Organism: Shigella sonnei (strain Ss046)

Sub-pathway: spermidine from putrescine
Step 1 of 1: Polyamine aminopropyltransferase, gene speE (SSON_0129), UniProt Q3Z5N9, EC 2.5.1.16
  S-adenosyl 3-(methylsulfanyl)propylamine + putrescine = S-methyl-5'-thioadenosine + spermidine + H(+) [RHEA:12721]
  Location: Cytoplasm
  Evidence for the pathway: by sequence model

Pathway: spermidine biosynthesis (amine and polyamine biosynthesis) in Shigella sonnei (strain Ss046).
